Organisms with evidence: Hyphomicrobium sulfonivorans
Source: MetaCyc
The source copy stores no step order; order and directions below are inferred from shared metabolites.

Reactions in order:
1. dimethyl sulfide + oxygen + NADH + H+ => methanethiol + formaldehyde + H2O + NAD+ (EC 1.14.13.131)
   enzyme: dimethylsulfide monooxygenase [Hyphomicrobium sulfonivorans], encoded by dmoA (E9JFX9) + dmoB (E0XCR3); cofactors: Fe2+, Mg2+; inhibited by 8-anilinonaphthalenesulfonate, Pb2+, Cd2+, Hg2+, umbelliferone
2. methanethiol + oxygen + H2O => formaldehyde + hydrogen sulfide + hydrogen peroxide (EC 1.8.3.4)
   enzyme: methanthiol oxidase, gene not recorded; inhibited by hydrogen sulfide (noncompetitive)

Genes (2): dmoA, dmoB

The pathway described above is: dimethyl sulfide degradation I

Identifier: PWY-6047
Synonyms: DMS degradation; dimethylsulfide degradation I
Pathway class: Dimethylsulfide Degradation
Part of: superpathway of dimethylsulfone degradation
Expected taxonomic range: Bacteria
